# EGF-EGFR-Actin signaling pathway
KEGG network element N01078, Homo sapiens
Type: Reference

Definition
EGF -> EGFR -> SRC -> CTTN -> NCK -> (WASL+WIPF) -> ARP2/3 -> (ACTB,ACTG1)

Steps
1. EGF activates EGFR.
2. EGFR activates SRC.
3. SRC activates CTTN.
4. CTTN activates NCK (NCK1, NCK2).
5. NCK activates (WASL+WIPF) (WASL+(WIPF1, WIPF2, WIPF3)).
6. (WASL+WIPF) activates ARP2/3 (ACTR2+ACTR3+ARPC1A+ARPC1B+ARPC2+ARPC3+ARPC4+ARPC5+ARPC5L).
7. ARP2/3 activates (ACTB,ACTG1).

Genes
  EGF; epidermal growth factor (GeneID 1950)
  EGFR; epidermal growth factor receptor (GeneID 1956)
  SRC; SRC proto-oncogene, non-receptor tyrosine kinase (GeneID 6714)
  CTTN; cortactin (GeneID 2017)
  NCK1; NCK adaptor protein 1 (GeneID 4690)
  NCK2; NCK adaptor protein 2 (GeneID 8440)
  WASL; WASP like actin nucleation promoting factor (GeneID 8976)
  WIPF1; WAS/WASL interacting protein family member 1 (GeneID 7456)
  WIPF2; WAS/WASL interacting protein family member 2 (GeneID 147179)
  WIPF3; WAS/WASL interacting protein family member 3 (GeneID 644150)
  ACTR2; actin related protein 2 (GeneID 10097)
  ACTR3; actin related protein 3 (GeneID 10096)
  ARPC1A; actin related protein 2/3 complex subunit 1A (GeneID 10552)
  ARPC1B; actin related protein 2/3 complex subunit 1B (GeneID 10095)
  ARPC2; actin related protein 2/3 complex subunit 2 (GeneID 10109)
  ARPC3; actin related protein 2/3 complex subunit 3 (GeneID 10094)
  ARPC4; actin related protein 2/3 complex subunit 4 (GeneID 10093)
  ARPC5; actin related protein 2/3 complex subunit 5 (GeneID 10092)
  ARPC5L; actin related protein 2/3 complex subunit 5 like (GeneID 81873)
  ACTB; actin beta (GeneID 60)
  ACTG1; actin gamma 1 (GeneID 71)

Network maps
  Pathogenic Escherichia coli (nt06180)
  Shigella (nt06182)

References
  Reynolds AB et al. SRChing for the substrates of Src. Oncogene 33:4537-47 (2014) doi:10.1038/onc.2013.416
  Tehrani S et al. Src phosphorylation of cortactin enhances actin assembly. Proc Natl Acad Sci U S A 104:11933-8 (2007) doi:10.1073/pnas.0701077104
  Oser M et al. Specific tyrosine phosphorylation sites on cortactin regulate Nck1-dependent actin polymerization in invadopodia. J Cell Sci 123:3662-73 (2010) doi:10.1242/jcs.068163
